SynGO synapse annotation of Ten-m
Organism: Drosophila melanogaster
Type: Gene Ontology causal activity model
Rationale: Fig.3e,f shows that Teneurin-m loss results in postsynaptic spectrin disorganization at Drosophila neuromuscular junctions. In agreement with a postsynaptic role, Fig.1 shows that Teneurin-m is predominantly postsynaptically localized at Drosophila neuromuscular junctions. Loss of Teneurin-m in addition reduces the apposition of active zones and neurotransmitter clusters as show in Fig. 2. 6/11/2017 Pim - Teneurins are transsynaptic adhesion molecules that intracellularly couple to various components of the cytoskeleton.. Experimental description: "Details of Drosophila stocks can be found in Methods."

Annotated activities:
1. activity of Ten-m [RNAi, confocal microscopy, electron microscopy, immunodetection assay, knockout: PMID 22426000]
   part of: maintenance of alignment of postsynaptic density and presynaptic active zone [PMID 22426000]

Gene products: Ten-m